An enzyme

Reaction
* (1) L-glutamine + H2O = L-glutamate + NH3
* (2) L-asparagine + H2O = L-aspartate + NH3

Reactions in KEGG
* L-Glutamine + H2O <=> L-Glutamate + Ammonia (R00256)
* Amide + H2O <=> Carboxylate + Ammonia (R06134)
* L-Asparagine + H2O <=> L-Aspartate + Ammonia (R00485)
* D-Glutamine + H2O <=> D-Glutamate + Ammonia (R01579)

Substrates
* L-glutamine; H2O; L-asparagine

Products
* L-glutamate; NH3; L-aspartate

Pathways
* Arginine biosynthesis (map00220)
* Alanine, aspartate and glutamate metabolism (map00250)
* D-Amino acid metabolism (map00470)
* Metabolic pathways (map01100)
* Biosynthesis of secondary metabolites (map01110)

This enzyme is glutamin-(asparagin-)ase.
EC 3.5.1.38
Class: Hydrolases > Acting on carbon-nitrogen bonds, other than peptide bonds > In linear amides
Systematic name: L-glutamine(L-asparagine) amidohydrolase
Also called: glutaminase-asparaginase; ansB (gene name); L-asparagine/L-glutamine amidohydrolase; L-ASNase/L-GLNase

Comment
* The enzyme from the bacterium Achromobacter hydrolyses L-asparagine at 0.8 of the rate of L-glutamine; the D-isomers are also hydrolysed, but more slowly. cf. EC 3.5.1.2, glutaminase and EC 3.5.1.1, asparaginase.

Orthologs
* glutamin-(asparagin-)ase (aspQ, ansB, K05597)

History
* EC 3.5.1.38 created 1976

References
* Roberts J et al. Isolation, crystallization, and properties of Achromobacteraceae glutaminase-asparaginase with antitumor activity. J Biol Chem 247:84-90 (1972) PMID:5017769
* Tanaka S et al. Structures of amidohydrolases. Amino acid sequence of a glutaminase-asparaginase  from Acinetobacter glutaminasificans and preliminary crystallographic data for an asparaginase from Erwinia chrysanthemi. J Biol Chem 263:8583-91 (1988) PMID:3379033
* Lubkowski J et al. Structural characterization of Pseudomonas 7A glutaminase-asparaginase. Biochemistry 33:10257-65 (1994) PMID:8068664
* Ortlund E et al. Reactions of Pseudomonas 7A glutaminase-asparaginase with diazo analogues of glutamine and asparagine result in unexpected covalent inhibitions and suggests an unusual catalytic triad Thr-Tyr-Glu. Biochemistry 39:1199-204 (2000) PMID:10684596
